Possible Homo sapiens genes, matched automatically to the figure's text: MAOB, GDNF, BDNF, DRD3, CALB1, MCCC1, DRD2, CCDC62

Caption: Factors affecting the viability of dopamine neurons. Relations terminating in an arrowhead indicate facilitation, those with double arrowheads indicate mutual facilitation, and dashed lines terminating in a bulb indicate inhibition. Though still being settled, recent data suggest that alpha-synuclein (αSyn) is neuroprotective whereas monoubiquitylated αSyn, aggregated αSyn, and other pathogenic proteins promote neurodegeneration. H3 histone deacetylase inhibition (HDACI) increases αSyn, brain derived neurotrophic factor (BDNF), and glial derived neurotrophic factor (GDNF), supporting neuronal synapses (αSyn) and providing trophic support for neurons and promoting neurogenesis (BDNF and GDNF). Neurotrophism appears to be facilitated by D3 dopamine receptor stimulation. HDACI also inhibits inflammation. Aggregated proteins inhibit the proteasome, promote reactive oxygen species (ROS), mitochondrial dysfunction, inflammation, and apoptosis, and impair neuronal viability. Inhibition of the proteasome results in reduced elimination of obsolete proteins, increases in aggregated protein species, facilitates apoptosis, and impairs neuronal viability. N-methyl-D-aspartate (NMDA) receptor activation by glutamate promotes neurotoxicity and apoptosis. Generation of peroxide radicals by MAOB promotes ROS. ROS and inflammation mutually promote each other, and each can induce apoptosis. Mitochondrial dysfunction and ROS also mutually promote each other. Impaired mitochondrial respiration through inhibition of respiratory chain complexes (I-IV) can produce mitochondrial dysfunction. Mitochondrial dysfunction leads to the loss of the mitochondrial membrane potential, opening of the mitochondrial permeability transition pore, and the release of cytochrome c and apoptosis inhibiting factor (AIF). Cytochrome c and AIF each independently trigger apoptosis. Protective factors against neurodegeneration include GBA, DRD3, CALB1, and other gene products. Thus, neurodegenerative processes include pathogenic proteins, proteasomal dysfunction, glutamate and other toxic molecules, NMDA receptor activation, ROS, mitochondrial dysfunction, apoptotic pathway activation, and subsequent neuroinflammation, in turn potentially inducing further ROS and apoptosis. Neuroprotective factors include GBA, MCCC1, CCDC62, HIP1R, DRD3, CALB1, αSyn, HDACI, BDNF, and GDNF. Neuroprotective factors promote while neurodegenerative processes impair the viability of the dopamine neuron. Nigral dopamine neurons promote normal motor functioning by release of dopamine on striatal D2 receptors, transcribed from the DRD2 gene, and reduced D2 stimulation is associated with Parkinson motor features.
Paper: The Neuroprotective Disease-Modifying Potential of Psychotropics in Parkinson's Disease. Edward C. Lauterbach, et al. Parkinsons Dis. 2012;2012:753548. PMC3255316, F1
Pathway figure: Factors affecting the viability of dopamine neurons
